Published model iSS724: Purine and Pyrimidine Biosynthesis
Organism: an organism that the file does not name
2 reactions.
The model file names no subsystems; reactions are grouped by the subsystem or pathway that their identifiers have in BiGG, VMH, KEGG or MetaCyc, so a group may be only a fragment of its pathway.

1. Aspartate carbamoyltransferase (ASPCT), EC 2.1.3.2
   ASP + CAP => CAASP + PI  (cytoplasm)

2. GMP synthase (GMPS), EC 6.3.5.2
   GLN + XMP + ATP C10H12N5O13P3 => AMP + GLU + GMP + PPi  (cytoplasm)